Pathway figure: An overview of the eukaryotic transcriptome through examples of its products
Paper: The expanding transcriptome: the genome as the ‘Book of Sand'. Luis M Mendes Soares, et al. EMBO J. 2006 Mar 8;25(5):923-931. PMC1409726, F2

Caption: An overview of the eukaryotic transcriptome through examples of its products. Transcription by RNA polymerase I of ribosomal RNA precursors is followed by removal of 5′, 3′ extensions and intervening sequences (blue thin lines) to generate ribosomal RNAs (blue rectangles), which are further modified by pseudouridynilation (Ψ) and ribose methylation (CH3) at specific residues and assemble onto ribosomal subunits (blue circle and ellipse), which are then exported to the cytoplasm, where they mediate protein synthesis. Transcription by RNA polymerase II of mRNA precursors follows the processing pathway depicted in . Exonic sequences can also be removed as part of an intron (green rectangle, in the example) to generate alternative mRNAs that can direct the synthesis of distinct protein isoforms. One class of transcripts that do not have extensive coding capacity (ncRNAs) are similarly generated and may play important cellular functions (in the example, by acting as a scaffold for the assembly of functionally connected protein factors, represented as polygons of various shapes). Some introns can generate additional transcripts with important functions in gene regulation. One example are snoRNAs, which assemble onto snoRNP RNP complexes and direct pseudouridynilation and ribose methylation of rRNA and other transcripts. Another example are precursors of miRNAs, which after cleavage by Drosha-type RNases in the nucleus and by Dicer-type enzymes in the cytoplasm, generate 20–28 ds miRNAs that assemble onto RNP complexes that repress translation by binding to 3′ UTRs of mRNAs and/or cause mRNA degradation, depending on the degree of complementarity with their target sequence. Other dsRNAs (e.g. siRNAs) can also trigger mRNA decay through the same mechanism. snoRNAs and miRNA precursors can also be generated from exonic sequences of dedicated transcripts. Small dsRNA fragments generated through bidirectional transcription—shRNAs (often from repetitive DNA—rasiRNAs) and cleavage can also induce transcriptional silencing through histone and DNA methylation.
